MNXR159704: MNXR85919

Reaction: cyclic pyranopterin phosphate (MNXM1107741) + 2 MoaD Protein with thiocarboxylate (MNXM148354) = molybdopterin (MNXM1365590) + 2 MoaD Protein with carboxylate (MNXM148353)
Not balanced or not checked.
Compounds:
- cyclic pyranopterin phosphate (MNXM1107741; metacycM:PRECURSOR-Z), C10H11N5O7P, charge -1, SMILES NC1=NC2=C(N[C@H]3C(=O)C4OP(=O)([O-])OCC4O[C@H]3N2)C(=O)N1
- MoaD Protein with thiocarboxylate (MNXM148354; biggM:moadcosh)
- molybdopterin (MNXM1365590; chebi:58698), C10H11N5O6PS2, charge -3, SMILES NC1=NC2=C(N[C@H]3C(S)=C([S-])[C@@H](COP(=O)([O-])[O-])O[C@H]3N2)C(=O)N1
- MoaD Protein with carboxylate (MNXM148353; biggM:moadcoo)

The same reaction in each source database:
- BiGG MOAE1 (MNXR85919): 2 MoaD Protein with carboxylate + Molybdopterin = Cyclic pyranopterin monophosphate + H+ + 2 MoaD Protein with thiocarboxylate
